Lipoprotein biosynthesis (diacylglyceryl transfer) in Acinetobacter baumannii (strain ACICU)

Class: Protein modification

Member: Phosphatidylglycerol--prolipoprotein diacylglyceryl transferase, gene lgt (ACICU_00471), UniProt B2I3A5, EC 2.5.1.145
  L-cysteinyl-[prolipoprotein] + a 1,2-diacyl-sn-glycero-3-phospho-(1'-sn-glycerol) = an S-1,2-diacyl-sn-glyceryl-L-cysteinyl-[prolipoprotein] + sn-glycerol 1-phosphate + H(+) [RHEA:56712]
  Location: Cell inner membrane; Multi-pass membrane protein
  Evidence for the pathway: by sequence model
